# Col8a1
Organism: Rattus norvegicus

Receptors in cell-cell communication lists:
- Itga1 (Integrin alpha-1): listed by ConnectomeDB2025; PMID 10666376
- Itga2: listed by ConnectomeDB2025; PMID 10666376
- Itgb1 (Integrin beta-1): listed by ConnectomeDB2025; inferred from the human pair; PMID 39732719
- Slc4a11: listed by ConnectomeDB2025; inferred from the human pair; PMID 31691803